CRHR1 (corticotropin releasing hormone receptor 1)
Homo sapiens, CollecTRI2

Regulator class: other regulator or complex
Content: signed links from curated resources and from text mining of abstracts (ExTRI2); counts in brackets are statements of an increase or a decrease

Activated targets (1):
- POMC (proopiomelanocortin): SIGNOR (2 up, 0 down); PMID 23504413
